Subunit: CEL
Organism: Homo sapiens

Complexes listed under this subunit:
1. Cholesterol_byCEL: CEL [CellChatDB, CellPhoneDB]